Reactions and enzymes of one metabolic pathway
- L-ornithine Nalpha-acyltransferase (EC 2.3.2.30): L-ornithine + a (3R)-3-hydroxyacyl-[acyl-carrier protein] = a lyso-ornithine lipid + a holo-[acyl-carrier protein]
   note: In this reaction a 3-hydroxy fatty acyl group is transferred from an acyl carrier protein to the α-amino group of |FRAME: L-ORNITHINE| forming an amide linkage to produce |FRAME: LYSO-ORNITHINE-LIPIDS| (reviewed in |CITS: [19703488]|).  The configuration of the asymmetric carbon of the 3-hydroxy fatty acids of several bacterial ornithine lipids was determined to be D (R) |CITS: [10030549]|.; natural substrates, generic, protein
   ids: MetaCyc RXN-12431; BRENDA BR52166
- lyso-ornithine lipid O-acyltransferase (EC 2.3.1.270): a lyso-ornithine lipid + an acyl-[acyl-carrier protein] = an ornithine lipid + a holo-[acyl-carrier protein]
   note: In this reaction a fatty acyl group is transferred from an acyl carrier protein to the hydroxy group of |FRAME: LYSO-ORNITHINE-LIPIDS| forming an ester linkage to produce |FRAME: ORNITHINE-LIPIDS| (reviewed in |CITS: [19703488]|).; natural substrates, generic, protein
   ids: MetaCyc RXN-12432; BRENDA BR52410
Gene names in square brackets are Swiss-Prot proteins with that EC number.

Pathway: ornithine lipid biosynthesis (MetaCyc pathway; reactions matched in BKMS-react)